Compound: 22alpha-Hydroxy-campesterol
KEGG compound C15795
Also called: (22S)-22-Hydroxy-campesterol; (22S)-22-hydroxycampesterol

Properties:
- Formula: C28H48O2
- Exact mass: 416.3654
- Mol weight: 416.6795

Reactions:
- Campesterol + Oxygen + [Reduced NADPH---hemoprotein reductase] <=> 22alpha-Hydroxy-campesterol + [Oxidized NADPH---hemoprotein reductase] + H2O (R07445, EC 1.14.14.178, 1.14.13.-)
- 22alpha-Hydroxy-campesterol + [Reduced NADPH---hemoprotein reductase] + Oxygen <=> (22S)-22-Hydroxycampest-4-en-3-one + [Oxidized NADPH---hemoprotein reductase] + 2 H2O (R07446, EC 1.14.19.79)
- 22alpha-Hydroxy-campesterol + [Reduced NADPH---hemoprotein reductase] + Oxygen <=> (22R,23R)-22,23-Dihydroxycampesterol + [Oxidized NADPH---hemoprotein reductase] + H2O (R07786, EC 1.14.14.147)

Pathways:
- Brassinosteroid biosynthesis (map00905)
- Metabolic pathways (map01100)
- Biosynthesis of secondary metabolites (map01110)

Modules:
- Castasterone biosynthesis, campesterol => castasterone (M00371)

Classification:
- Lipids > ST  Sterol lipids > ST01 Sterols > ST0103 Ergosterols and C24-methyl derivatives
- Phytochemical compounds > Terpenoids > Steroids > Ergostane

Cross-references:
- PubChem: 47205120
- ChEBI: 72331
- LIPIDMAPS: LMST01031115
- KNApSAcK: C00007518
- NIKKAJI: J2.796.417F
